Organism: Homo sapiens

Complexes listed under this subunit:
1. SCC: CETN2, [this subunit], XPC [Compleat, ComplexPortal, SPIKE; PMID 34731255, 16627479, 14755292, 33184426, 21962512; PDB:2OBH, PDB:2GGM]

Subunit: RAD23B